EC 2.7.1.1: hexokinase (BRENDA) (part 3 of 17)
Reaction: ATP + D-hexose = ADP + D-hexose 6-phosphate
Inhibitors (-) in Homo sapiens: D-glucose 6-phosphate (hexokinase I inhibition is relieved by inorganic phosphate, but not the inhibition of hexokinase II) [Liu 1991]; Triethyltin bromide (0.5 mM, 1 h, 37°C, nearly complete inhibition; selective inhibitor, sugar substrates D-glucose and D-mannose protect) [Siebenlist 1980]; D-glucose 6-phosphate (inhibitor blocks the action of hexokinase by effecting a conformational change in the structure of enzyme) [Haritos 1981]; D-glucose 1,6-diphosphate (competitive to MgATP2-, inhibition is partially relieved by phosphate) [Stocchi 1982]; D-glucose 6-phosphate (competitive to MgATP2-; inhibition is partially relieved by phosphate) [Stocchi 1982]; Cl- (reversible, 0.25 M NaCl or KCl: 50% inhibition, at a comparable concentration of LiCl: 30% inhibition) [Magnani 1988]; I- (at about 0.25 M KI, 70% inhibition, reversible) [Magnani 1988]; KSCN (at about 0.25 M, 90% inhibition, reversible) [Magnani 1988]; NO3- (at about 0.25 M NaNO3, 40% inhibition, reversible) [Magnani 1988]; D-glucose (at high concentrations; inhibits hexokinase III) [Rijksen 1982]; D-glucose 6-phosphate (potent inhibition of hexokinase I is relieved by physiological levels of phosphate, mechanism) [Aleshin 1998a]; N-acetyl-D-glucosamine (potent inhibitor of hexokinase I) [Aleshin 1998a]; N-methylglucosamine (potent inhibitor of hexokinase I) [Aleshin 1998a]; 1,5-Anhydro-D-glucitol 6-phosphate (wild-type and nonaggregating interface mutant hexokinase I, inhibition is relieved by phosphate) [Aleshin 1999]; D-glucose 6-phosphate (potent product inhibition, allosterically relieved by phosphate, wild-type hexokinase I and nondimerizing mutant) [Aleshin 1999]; D-glucose (hexokinase type III, but not its catalytically active recombinant carboxyl-domain, at concentrations above 0.5 mM) [Palma 1996]; D-glucose 6-phosphate (hexokinase type III and its catalytically active recombinant carboxyl-domain) [Palma 1996]; D-glucose 1,6-diphosphate (strong inhibition of a recombinant full-length HK I, a truncated form lacking the first 11 amino acids named HK-11aa, and of the 50 kDa C-terminal half containing the catalytic domain, strongly pH-dependent, inhibition is reversed by phosphate, except that of the C-terminal half) [Bianchi 1998]; D-glucose 6-phosphate (competitive to MgATP2-; strong inhibition of a recombinant full-length HK I, a truncated form lacking the first 11 amino acids named HK-11aa, and of the 50 kDa C-terminal half containing the catalytic domain, at low concentrations, 0-3 mM, inhibition is reversed by phosphate, except that of the C-terminal half) [Bianchi 1998]
Inhibitors (-) in Homo sapiens: phosphate (at high concentrations, 10-50 mM, inhibition of recombinant full-length HK I, a truncated form lacking the first 11 amino acids named HK-11aa, and of the 50 kDa C-terminal half containing the catalytic domain, competitive versus MgATP2-) [Bianchi 1998]; D-glucose 6-phosphate (noncompetitive inhibition) [Sener 1996]; D-mannoheptulose (competitive inhibition) [Sener 1996]; D-glucose 6-phosphate [Xu 1995]; N-acetylglucosamine [Xu 1995]; glucokinase regulatory protein (human, i.e. GKRP, recombinantly expressed in Escherichia coli, competitive to glucose, strong inhibition in absence of fructose 6-phosphate or sorbitol 6-phosphate, the protein also binds fructose 1-phosphate and chloride are reversing the inhibition) [Brocklehurst 2004]; human glucokinase regulatory protein (inhibition is reversed by activator RO-28-1675) [Grimsby 2003]; palmitoyl-CoA [Kim 2007a]; glucokinase regulatory protein (wild type enzyme and mutant enzymes V62A, V62T, and V62E are significantly inhibited (80% enzyme activity remaining), no inhibition of V62L, V62M, V62Q, V62F, V62K) [Gloyn 2005]; 1,5-Anhydro-D-glucitol 6-phosphate [Tsai 2007]; glucokinase regulatory protein (competitive inhibitor of glucokinase, in the fasted state, glucokinase is in part sequestered in the nucleus in an inactive state, complexed to a specific regulatory protein, glucokinase regulatory protein) [Agius 2008]; glucokinase regulatory protein [Veiga-da-Cunha 2009]; D-glucose 6-phosphate (feedback-inhibition in response to the physiologic concentration of D-glucose 6-phosphate) [Ahn 2009]; glucokinase regulatory protein (competitive inhibitor) [Grimsby 2008]; glucokinase regulatory protein (competitive inhibitor of GCK activity, fructose 6-phoshate and fructose 1-phosphate enhance or reduce glucokinase regulatory protein-mediated inhibition, respectively. P446L-glucokinase regulatory protein has reduced regulation by physiological concentrations of fructose 6-phoshate, resulting indirectly in increased glucokinase activity) [Beer 2009]; glucokinase-regulatory protein (GK regulatory protein, relative inhibition of glucokinase activity through GKRP alone wild-type: 32.5% and GKRP plus 10 microM sorbitol 6-phosphate: 55) [Zelent 2011]; GK regulatory protein [Bourbonais 2012]; 2-[([1,1'-biphenyl]-3-carbonyl)amino]-2,6-dideoxy-6-[(2,3-dichlorobenzene-1-sulfonyl)amino]-D-glucopyranose (inhibits in situ glycolysis in a UM-UC-3 bladder tumor cell line; inhibits in situ glycolysis in a UM-UC-3 bladder tumor cell line. Not selective for isoforms hexokinase 1 or hexokinase 2) [Lin 2015]
Inhibitors (-) in Homo sapiens: 5-[[(2R,3S,4R,5R,6S)-5-[(3-bromophenyl)carbonylamino]-3,4,6-tris(oxidanyl)oxan-2-yl]methylsulfamoyl]-2-methyl-furan-3-carboxylic acid (not selective for isoforms hexokinase 1 or hexokinase 2) [Lin 2015]; N,N'-[furan-2,5-diylbis(2-chloro-4,1-phenylene)]diguanidine [Milanes 2019]; 1-[(2,4-dichlorophenyl)methyl]-1H-indazole-3-carboxylic acid [Heneberg 2019]; 2-bromoacetamido-4-nitrophenol (increasing concentrations of glucose protect the SH groups of hexokinase from reaction with 2-bromoacetamido-4-nitrophenol) [Heneberg 2019]; 2-deoxy-D-glucose (2-deoxy-D-glucose is readily phosphorylated by hexokinase II but the product is not further processed by glucose-6-phosphate isomerase and thus accumulates in the cell to inhibit hexokinase II by a negative feedback loop) [Heneberg 2019]; 3-Bromopyruvate [Heneberg 2019, Liu 2020]; 5,5'-dithiobis-(2-nitrobenzoic acid) [Heneberg 2019]; dehydroascorbic acid (dehydroascorbic acid-mediated inhibition completely and irreversibly inactivates the enzyme in a pseudo-first order manner, resulting in the covalent binding of dehydroascorbic acid to the thiol groups of multiple Cys residues within hexokinase, a reaction that depends on the deprotonation of the affected residue with an alkaline pKa. Dehydroascorbic acid does not cause any cleavage of hexokinase, and it does not lead to the formation of any intermolecular crosslinks within this enzyme. The action of dehydroascorbic acid can be prevented, but not reversed, by dithiothreitol, and can be suppressed by the presence of glucose) [Heneberg 2019]; pyrrolidinium pyrrolidine-1-carbodithioate (the minimum effective spermicidal concentration of pyrrolidinium pyrrolidine-1-carbodithioate, 0.145 mM, inhibits the sperm-specific activity of hexokinase by 58%) [Heneberg 2019]; glucokinase regulatory protein (competitive inhibitor of glucokinase. Binding of glucokinase regulatory protein (GKRP) to glucokinase (GCK) involves two steps, formation of an initial encounter complex followed by conformational equilibration between two GKRP-GCK states. Fructose 6-phosphate, an enhancer of GKRP action, promotes formation of the initial encounter complex via a 2.6fold increase in k(on) and stabilizes the complex through a 60fold decrease in k(of)) [Casey 2016]; 2,3-bisphosphoglycerate (feedback regulation. The phosphorylation of glucose is the reaction whose rate controls that of the formation of diphosphoglyceric acid. It is therefore clear that this phosphorylation by diphosphoglyceric acid serves as the automatic regulation of the former by the latter) [Cornish-Bowden 2021, Dische 1941]
Inhibitors (-) in Homo sapiens: 3-phosphoglycerate (feedback regulation) [Cornish-Bowden 2021, Dische 1941]; 2,5-dihydroxy-N'-[(E)-(2,3,4-trihydroxyphenyl)methylidene]benzohydrazide [Liu 2020]; 2-hydroxy-N'-[(E)-(2,3,4-trihydroxyphenyl)methylidene]benzohydrazide [Liu 2020]; 3-(methanesulfonyl)-N'-[(E)-(2,3,4-trihydroxyphenyl)methylidene]benzohydrazide [Liu 2020]; 3-chloro-N'-[(E)-(2,3,4-trihydroxyphenyl)methylidene]benzohydrazide [Liu 2020]; 3-methoxy-N'-[(E)-(2,3,4-trihydroxyphenyl)methylidene]benzohydrazide [Liu 2020]; 3-nitro-N'-[(E)-(2,3,4-trihydroxyphenyl)methylidene]benzohydrazide [Liu 2020]; 4-(2-hydroxyethoxy)-N'-[(E)-(2,3,4-trihydroxyphenyl)methylidene]benzohydrazide [Liu 2020]; 4-(methanesulfonyl)-N'-[(E)-(2,3,4-trihydroxyphenyl)methylidene]benzohydrazide [Liu 2020]; 4-butyl-N'-[(E)-(2,3,4-trihydroxyphenyl)methylidene]benzohydrazide [Liu 2020]; 4-chloro-3-nitro-N'-[(E)-(2,3,4-trihydroxyphenyl)methylidene]benzohydrazide [Liu 2020]; 4-chloro-N'-[(E)-(2,3,4-trihydroxyphenyl)methylidene]benzohydrazide [Liu 2020]; 4-fluoro-N'-[(E)-(2,3,4-trihydroxyphenyl)methylidene]benzohydrazide [Liu 2020]; 4-methoxy-N'-[(E)-(2,3,4-trihydroxyphenyl)methylidene]benzohydrazide [Liu 2020]; 4-nitro-N'-[(E)-(2,3,4-trihydroxyphenyl)methylidene]benzohydrazide [Liu 2020]; 5-hydroxy-N'-[(E)-(2,3,4-trihydroxyphenyl)methylidene]-2,3-dihydro-1H-indole-2-carbohydrazide [Liu 2020]; 6-hydroxy-N'-[(E)-(2,3,4-trihydroxyphenyl)methylidene]naphthalene-2-carbohydrazide [Liu 2020]; N'-[(E)-(2,3,4-trihydroxyphenyl)methylidene]-2,3-dihydro-1,4-benzodioxine-2-carbohydrazide [Liu 2020]; N'-[(E)-(2,3,4-trihydroxyphenyl)methylidene]benzohydrazide [Liu 2020]; N'-[(E)-(2,3,4-trihydroxyphenyl)methylidene]pyridine-3-carbohydrazide [Liu 2020]; N'-[(E)-(2,3,4-trihydroxyphenyl)methylidene]pyridine-4-carbohydrazide [Liu 2020]; N'-[(E)-(2,3,4-trihydroxyphenyl)methylidene]quinoline-2-carbohydrazide [Liu 2020]; N'-[(E)-(2,3,4-trihydroxyphenyl)methylidene]thiophene-2-carbohydrazide [Liu 2020]; N-(4-[(2E)-2-[(2,3,4-trihydroxyphenyl)methylidene]hydrazinecarbonyl]phenyl)cyclopropanecarboxamide [Liu 2020]; ZINC03232404 [Liu 2020]; ZINC03233449 [Liu 2020]; ZINC39948337 [Liu 2020]; (22E,24R)-6beta-methoxyergosta-7,9(11),22-triene-3beta,5alpha-diol (steroid from Ganoderma sinense. Potential drug candidate targeting at hexokinase 2 for cancer therapy) [Bao 2018]; 22E-6beta-methoxyergosta-7,22-diene-3beta,5alpha-diol [Bao 2018]; Benserazide [Bao 2018]; atorvastatin [Aljamal 2017]; chlorpromazine [Aljamal 2017]; clozapine [Aljamal 2017]
Inhibitors (-) in Homo sapiens: diltiazem [Aljamal 2017]; enalaprilat [Aljamal 2017]; gabapentin [Aljamal 2017]; gatifloxacin [Aljamal 2017]; indomethacin [Aljamal 2017]; Valproic acid [Aljamal 2017]; lonidamine [Yin 2019]
Ki in Homo sapiens: 13-15 mM for glucose 6-phosphate (hexokinase Ia, Ib and Ic, at 37°C, pH 7.2) [Stocchi 1982]; 21-22 mM for D-glucose 1,6-diphosphate (hexokinase Ia, Ib and Ic, at 37°C, pH 7.2) [Stocchi 1982]; 15 mM for 1,5-Anhydro-D-glucitol 6-phosphate (nonaggregating interface mutant hexokinase I, pH 7.8) [Aleshin 1999]; 23 mM for 1,5-Anhydro-D-glucitol 6-phosphate (wild-type hexokinase I, pH 7.8) [Aleshin 1999]; 0.13 mM for D-glucose 6-phosphate (catalytically active recombinant carboxyl-domain of hexokinase III, at 37°C, pH 7.2) [Palma 1996]; 0.226 mM for D-glucose 6-phosphate (hexokinase III from lymphocytes, at 37°C, pH 7.2) [Palma 1996]; 0.029-0.037 mM for D-glucose 6-phosphate (recombinant HK I, a truncate HK I form lacking the first 11 amino acids named HK-11aa, and the 50 kDa C-terminal half of HK I, at 37°C, pH 7.2) [Bianchi 1998]; 0.05-0.059 mM for D-glucose 1,6-diphosphate (recombinant HK I, a truncate HK I form lacking the first 11 amino acids named HK-11aa, and the 50 kDa C-terminal half of HK I, at 37°C, pH 7.2) [Bianchi 1998]; 33 mM for phosphate (recombinant HK I, a truncate HK I form lacking the first 11 amino acids named HK-11aa, and the 50 kDa C-terminal half of HK I, at 37°C, pH 7.2) [Bianchi 1998]; 0.0107 mM for 1,5-Anhydro-D-glucitol 6-phosphate (pH 8.0, mutant enzyme A464P/E465G) [Tsai 2007]; 0.0108 mM for 1,5-Anhydro-D-glucitol 6-phosphate (pH 8.0, mutant enzyme Q466_H467insHMNLAEQ) [Tsai 2007]; 0.0164 mM for 1,5-Anhydro-D-glucitol 6-phosphate (pH 8.0, wild-type enzyme) [Tsai 2007]; 0.24 mM for D-glucose 6-phosphate (wild type hexokinase II) [Ahn 2009]; 0.0000128 mM for GK regulatory protein (steady-state Ki value, pH 7.1, 25°C) [Bourbonais 2012]; 0.000113 mM for GK regulatory protein (initial Ki value, pH 7.1, 25°C) [Bourbonais 2012]; 0.015 mM for indomethacin (pH 8.5, 37°C) [Aljamal 2017]; 0.015 mM for atorvastatin (pH 8.5, 37°C) [Aljamal 2017]
IC50 in Homo sapiens: 0.00001 mM for 5-[[(2R,3S,4R,5R,6S)-5-[(3-bromophenyl)carbonylamino]-3,4,6-tris(oxidanyl)oxan-2-yl]methylsulfamoyl]-2-methyl-furan-3-carboxylic acid (pH not specified in the publication, temperature not specified in the publication) [Lin 2015]; 0.00002 mM for 5-[[(2R,3S,4R,5R,6S)-5-[(3-bromophenyl)carbonylamino]-3,4,6-tris(oxidanyl)oxan-2-yl]methylsulfamoyl]-2-methyl-furan-3-carboxylic acid (pH not specified in the publication, temperature not specified in the publication) [Lin 2015]; 0.000025 mM for 2-[([1,1'-biphenyl]-3-carbonyl)amino]-2,6-dideoxy-6-[(2,3-dichlorobenzene-1-sulfonyl)amino]-D-glucopyranose (pH not specified in the publication, temperature not specified in the publication) [Lin 2015]; 0.000032 mM for 2-[([1,1'-biphenyl]-3-carbonyl)amino]-2,6-dideoxy-6-[(2,3-dichlorobenzene-1-sulfonyl)amino]-D-glucopyranose (pH not specified in the publication, temperature not specified in the publication) [Lin 2015]; 0.00026 mM for N,N'-[furan-2,5-diylbis(2-chloro-4,1-phenylene)]diguanidine (pH and temperature not specified in the publication) [Milanes 2019]; 0.00053 mM for 4-nitro-N'-[(E)-(2,3,4-trihydroxyphenyl)methylidene]benzohydrazide (pH 8.0, temperature not specified in the publication) [Liu 2020]; 0.00069 mM for N'-[(E)-(2,3,4-trihydroxyphenyl)methylidene]quinoline-2-carbohydrazide (pH 8.0, temperature not specified in the publication) [Liu 2020]; 0.0007 mM for 3-nitro-N'-[(E)-(2,3,4-trihydroxyphenyl)methylidene]benzohydrazide (pH 8.0, temperature not specified in the publication) [Liu 2020]; 0.00074 mM for N'-[(E)-(2,3,4-trihydroxyphenyl)methylidene]-2,3-dihydro-1,4-benzodioxine-2-carbohydrazide (pH 8.0, temperature not specified in the publication) [Liu 2020]; 0.00098 mM for 4-chloro-N'-[(E)-(2,3,4-trihydroxyphenyl)methylidene]benzohydrazide (pH 8.0, temperature not specified in the publication) [Liu 2020]; 0.00102 mM for 2,5-dihydroxy-N'-[(E)-(2,3,4-trihydroxyphenyl)methylidene]benzohydrazide (pH 8.0, temperature not specified in the publication) [Liu 2020]; 0.00108 mM for N'-[(E)-(2,3,4-trihydroxyphenyl)methylidene]benzohydrazide (pH 8.0, temperature not specified in the publication) [Liu 2020]; 0.00108 mM for 3-chloro-N'-[(E)-(2,3,4-trihydroxyphenyl)methylidene]benzohydrazide (pH 8.0, temperature not specified in the publication) [Liu 2020]; 0.00115 mM for 4-butyl-N'-[(E)-(2,3,4-trihydroxyphenyl)methylidene]benzohydrazide (pH 8.0, temperature not specified in the publication) [Liu 2020]; 0.00117 mM for 4-chloro-3-nitro-N'-[(E)-(2,3,4-trihydroxyphenyl)methylidene]benzohydrazide (pH 8.0, temperature not specified in the publication) [Liu 2020]
IC50 in Homo sapiens: 0.00126 mM for 6-hydroxy-N'-[(E)-(2,3,4-trihydroxyphenyl)methylidene]naphthalene-2-carbohydrazide (pH 8.0, temperature not specified in the publication) [Liu 2020]; 0.00151 mM for 4-(2-hydroxyethoxy)-N'-[(E)-(2,3,4-trihydroxyphenyl)methylidene]benzohydrazide (pH 8.0, temperature not specified in the publication) [Liu 2020]; 0.00172 mM for N'-[(E)-(2,3,4-trihydroxyphenyl)methylidene]pyridine-3-carbohydrazide (pH 8.0, temperature not specified in the publication) [Liu 2020]; 0.00202 mM for N-(4-[(2E)-2-[(2,3,4-trihydroxyphenyl)methylidene]hydrazinecarbonyl]phenyl)cyclopropanecarboxamide (pH 8.0, temperature not specified in the publication) [Liu 2020]; 0.00207 mM for 2-hydroxy-N'-[(E)-(2,3,4-trihydroxyphenyl)methylidene]benzohydrazide (pH 8.0, temperature not specified in the publication) [Liu 2020]; 0.0023 mM for 5-hydroxy-N'-[(E)-(2,3,4-trihydroxyphenyl)methylidene]-2,3-dihydro-1H-indole-2-carbohydrazide (pH 8.0, temperature not specified in the publication) [Liu 2020]; 0.00332 mM for 4-(methanesulfonyl)-N'-[(E)-(2,3,4-trihydroxyphenyl)methylidene]benzohydrazide (pH 8.0, temperature not specified in the publication) [Liu 2020]; 0.00419 mM for 3-(methanesulfonyl)-N'-[(E)-(2,3,4-trihydroxyphenyl)methylidene]benzohydrazide (pH 8.0, temperature not specified in the publication) [Liu 2020]; 0.0048 mM for N'-[(E)-(2,3,4-trihydroxyphenyl)methylidene]thiophene-2-carbohydrazide (pH 8.0, temperature not specified in the publication) [Liu 2020]; 0.00516 mM for 4-fluoro-N'-[(E)-(2,3,4-trihydroxyphenyl)methylidene]benzohydrazide (pH 8.0, temperature not specified in the publication) [Liu 2020]; 0.00521 mM for 4-methoxy-N'-[(E)-(2,3,4-trihydroxyphenyl)methylidene]benzohydrazide (pH 8.0, temperature not specified in the publication) [Liu 2020]; 0.00589 mM for 3-methoxy-N'-[(E)-(2,3,4-trihydroxyphenyl)methylidene]benzohydrazide (pH 8.0, temperature not specified in the publication) [Liu 2020]; 0.00643 mM for N'-[(E)-(2,3,4-trihydroxyphenyl)methylidene]pyridine-4-carbohydrazide (pH 8.0, temperature not specified in the publication) [Liu 2020]; 0.00817 mM for ZINC03232404 (pH 8.0, temperature not specified in the publication) [Liu 2020]; 0.00939 mM for ZINC03233449 (pH 8.0, temperature not specified in the publication) [Liu 2020]; 0.0101 mM for ZINC39948337 (pH 8.0, temperature not specified in the publication) [Liu 2020]; 0.026 mM for 3-Bromopyruvate (pH 8.0, temperature not specified in the publication) [Liu 2020]; 0.00206 mM for (22E,24R)-6beta-methoxyergosta-7,9(11),22-triene-3beta,5alpha-diol (pH and temperature not specified in the publication) [Bao 2018]
IC50 in Homo sapiens: 0.00552 mM for Benserazide (pH and temperature not specified in the publication) [Bao 2018]; 0.01452 mM for 22E-6beta-methoxyergosta-7,22-diene-3beta,5alpha-diol (pH and temperature not specified in the publication) [Bao 2018]; 0.005 mM for indomethacin (pH 8.5, 37°C) [Aljamal 2017]; 0.006 mM for clozapine (pH 8.5, 37°C) [Aljamal 2017]; 0.008 mM for gatifloxacin (pH 8.5, 37°C) [Aljamal 2017]; 0.01 mM for enalaprilat (pH 8.5, 37°C) [Aljamal 2017]; 0.03 mM for gabapentin (pH 8.5, 37°C) [Aljamal 2017]; 0.033 mM for diltiazem (pH 8.5, 37°C) [Aljamal 2017]; 0.034 mM for Valproic acid (pH 8.5, 37°C) [Aljamal 2017]; 0.044 mM for atorvastatin (pH 8.5, 37°C) [Aljamal 2017]; 0.077 mM for chlorpromazine (pH 8.5, 37°C) [Aljamal 2017]
KM in Homo sapiens: 0.032 mM for D-glucose (recombinant hexokinase I expressed in Escherichia coli) [Liu 1991]; 0.3 mM for ATP (recombinant hexokinase I expressed in Escherichia coli) [Liu 1991]; 0.046-0.048 mM for D-glucose (hexokinases Ia, Ib and Ic, at 37°C, pH 7.2) [Stocchi 1982]; 0.07-0.1 mM for D-mannose (hexokinases Ia, Ib and Ic, at 37°C, pH 7.2) [Stocchi 1982]; 0.5 mM for D-glucosamine (hexokinases Ib and Ic, at 37°C, pH 7.2) [Stocchi 1982]; 0.56 mM for 2-deoxy-D-glucose (hexokinase Ib, at 37°C, pH 7.2) [Stocchi 1982]; 0.58-0.62 mM for ATP (MgATP2-, hexokinases Ia, Ib and Ic, at 37°C, pH 7.2) [Stocchi 1982]; 0.77 mM for 2-deoxy-D-glucose (hexokinase Ia, at 37°C, pH 7.2) [Stocchi 1982]; 1.16 mM for 2-deoxy-D-glucose (hexokinase Ic, at 37°C, pH 7.2) [Stocchi 1982]; 1.5 mM for D-glucosamine (hexokinase Ia, at 37°C, pH 7.2) [Stocchi 1982]; 10-13 mM for D-fructose (hexokinases Ia, Ib and Ic, at 37°C, pH 7.2) [Stocchi 1982]; 0.06 mM for D-glucose (hexokinase I, at 37°C, pH 8.1) [Magnani 1988]; 0.1 mM for D-mannose (at 37°C, pH 8.1) [Magnani 1988]; 0.1 mM for D-mannose (hexokinase I) [Magnani 1988]; 0.5 mM for 2-deoxy-D-glucose (hexokinase I, at 37°C, pH 8.1) [Magnani 1988]; 0.6 mM for D-glucosamine (hexokinase I, at 37°C, pH 8.1) [Magnani 1988]; 0.6 mM for ATP (MgATP, hexokinase I, at 37°C, pH 8.1) [Magnani 1988]; 5 mM for UTP (MgUTP2-, hexokinase I, at 37°C, pH 8.1) [Magnani 1988]; 5 mM for CTP (MgCTP2-, hexokinase I, at 37°C, pH 8.1) [Magnani 1988]; 11.4 mM for D-fructose (hexokinase I, at 37°C, pH 8.1) [Magnani 1988]; 16.6 mM for ITP (MgITP2-, hexokinase I, at 37°C, pH 8.1) [Magnani 1988]; 0.057-0.061 mM for D-glucose (wild-type and nonaggregating interface mutant hexokinase I, pH 7.8) [Aleshin 1999]; 0.66-1.2 mM for ATP (wild-type and nonaggregating interface mutant hexokinase I, pH 7.8) [Aleshin 1999]; 0.034 mM for D-glucose (hexokinase III from lymphocytes, at 37°C, pH 8.1) [Palma 1996]; 0.038 mM for D-glucose (catalytically active recombinant carboxyl-domain of hexokinase III, at 37°C, pH 8.1) [Palma 1996]; 1.25 mM for ATP (hexokinase III from lymphocytes, at 37°C, pH 8.1) [Palma 1996]; 3.05 mM for ATP (catalytically active recombinant carboxyl-domain of hexokinase III, at 37°C, pH 8.1) [Palma 1996]; 0.06-0.065 mM for D-glucose (recombinant HK I, a truncate HK I form lacking the first 11 amino acids named HK-11aa, and the 50 kDa C-terminal half of HK I, at 37°C, pH 7.2) [Bianchi 1998]; 1.1-1.4 mM for ATP (MgATP2-, recombinant HK I, a truncate HK I form lacking the first 11 amino acids named HK-11aa, and the 50 kDa C-terminal half of HK I, at 37°C, pH 7.2) [Bianchi 1998]
KM in Homo sapiens: 3.8 mM for D-glucose (30°C, pH 7.5) [Sener 1996]; 4.6 mM for D-mannose (30°C, pH 7.5) [Sener 1996]; 157.7 mM for D-fructose (30°C, pH 7.5) [Sener 1996]; 0.08 mM for D-mannose (30°C, pH 7.5, N166R-S151A) [Xu 1995]; 0.12 mM for D-mannose (30°C, pH 7.5, S151G) [Xu 1995]; 0.15 mM for D-glucose (30°C, pH 7.5, S151G and N1166R-S151A) [Xu 1995]; 0.21 mM for D-mannose (30°C, pH 7.5, S151A) [Xu 1995]; 0.27 mM for ATP (30°C, pH 7.5, N166R) [Xu 1995]; 0.34 mM for D-glucose (30°C, pH 7.5, S151A) [Xu 1995]; 0.63 mM for ATP (30°C, pH 7.5, wild-type) [Xu 1995]; 1.52 mM for ATP (30°C, pH 7.5, N166R-S151A) [Xu 1995]; 1.9 mM for 2-deoxy-D-glucose (30°C, pH 7.5, S151A) [Xu 1995]; 2.1 mM for D-glucose (30°C, pH 7.5, S151C and N166R) [Xu 1995]; 2.2 mM for D-mannose (30°C, pH 7.5, N166R) [Xu 1995]; 2.21 mM for ATP (30°C, pH 7.5, S151A) [Xu 1995]; 2.26 mM for ATP (30°C, pH 7.5, S151G) [Xu 1995]; 2.6 mM for ATP (30°C, pH 7.5, S151C) [Xu 1995]; 3.74 mM for D-mannose (30°C, pH 7.5, S151C) [Xu 1995]; 4.4 mM for D-mannose (30°C, pH 7.5, wild-type) [Xu 1995]; 4.7 mM for D-fructose (30°C, pH 7.5, N166R-S151A) [Xu 1995]; 6 mM for D-glucose (30°C, pH 7.5, wild-type) [Xu 1995]; 7.7 mM for D-fructose (30°C, pH 7.5, S151G) [Xu 1995]; 18 mM for 2-deoxyglucose (30°C, pH 7.5, wild-type) [Xu 1995]; 57.3 mM for D-fructose (30°C, pH 7.5, S151A) [Xu 1995]; 77 mM for D-fructose (30°C, pH 7.5, N166R) [Xu 1995]; 240 mM for D-fructose (30°C, pH 7.5, wild-type and S151C) [Xu 1995]; wild-type and mutant enzymes, cooperative/sigmoidal glucose-dependent kinetics [Marotta 2005]; 2 mM for D-glucose (in presence of activator RO-28-1675) [Grimsby 2003]; 8.6 mM for D-glucose (in absence of activator) [Grimsby 2003]; positive cooperation, mechanism, kinetic model [Kamata 2004]; 0.14 mM for ATP (cosubstrate: glucose, wild-type enzyme) [Heredia 2006]; 0.23 mM for D-glucose (mutant enzyme Y214C) [Heredia 2006]; 0.07 mM for ATP (mutant enzyme V62E) [Gloyn 2005]; 0.11 mM for ATP (mutant enzyme V62Q) [Gloyn 2005]; 0.16 mM for ATP (mutant enzyme V62K) [Gloyn 2005]; 0.2 mM for ATP (mutant enzyme V62A) [Gloyn 2005]; 0.22 mM for ATP (mutant enzyme V62T) [Gloyn 2005]; 0.41 mM for ATP (wild-type enzyme) [Gloyn 2005]; 0.46 mM for ATP (mutant enzyme V62M) [Gloyn 2005]; 0.61 mM for ATP (mutant enzyme V62L) [Gloyn 2005]; 0.71 mM for ATP (mutant enzyme V62F) [Gloyn 2005]; 0.065 mM for D-glucose (pH 8.0, mutant enzyme A464P/E465G) [Tsai 2007]; 0.0732 mM for D-glucose (pH 8.0, wild-type enzyme) [Tsai 2007]; 0.0841 mM for D-glucose (pH 8.0, mutant enzyme Q466_H467insHMNLAEQ) [Tsai 2007]
KM in Homo sapiens: 1.09 mM for ATP (pH 8.0, wild-type enzyme) [Tsai 2007]; 1.16 mM for ATP (pH 8.0, mutant enzyme A464P/E465G) [Tsai 2007]; 1.51 mM for ATP (pH 8.0, mutant enzyme Q466_H467insHMNLAEQ) [Tsai 2007]; 0.28 mM for ATP (30°C, mutant enzyme A456V) [Pedelini 2005]; 0.29 mM for ATP (30°C, mutant enzyme >214C) [Pedelini 2005]; 0.41 mM for ATP (30°C, wild-type enzyme) [Pedelini 2005]; 0.43 mM for ATP (30°C, mutant enzyme A208G) [Pedelini 2005]; 0.55 mM for ATP (30°C, mutant enzyme A460R) [Pedelini 2005]; 0.6 mM for ATP (30°C, mutant enzyme K459L) [Pedelini 2005]; 0.65 mM for ATP (30°C, mutant enzyme C457V) [Pedelini 2005]; 0.65 mM for ATP (30°C, mutant enzyme Y215A) [Pedelini 2005]; 0.81 mM for ATP (30°C, mutant enzyme K458R) [Pedelini 2005]; 0.16 mM for ATP (mutant enzyme V182L, glutathione S-transferase glucokinase B fusion protein) [Estalella 2008]; 0.21 mM for ATP (mutant enzyme Y61S, glutathione S-transferase glucokinase B fusion protein) [Estalella 2008]; 0.4 mM for ATP (mutant enzyme E265K, glutathione S-transferase glucokinase B fusion protein) [Estalella 2008]; 0.41 mM for ATP (mutant enzyme K420E, glutathione S-transferase glucokinase B fusion protein) [Estalella 2008]; 0.45 mM for ATP (wild-type glutathione S-transferase glucokinase B fusion protein) [Estalella 2008]; 0.69 mM for ATP (mutant enzyme A379V, glutathione S-transferase glucokinase B fusion protein) [Estalella 2008]; 0.7 mM for ATP (wild type enzyme, at 30°C, in 100 mM Tris and 125 mM KCl, pH 7.4, in the presence of 14 mM beta-mercaptoethanol or 5 mM dithiothreitol) [Sun 2009]; 0.77 mM for ATP (wild type enzyme, at 37°C, in 100 mM Tris and 125 mM KCl, pH 7.4, in the presence of 14 mM beta-mercaptoethanol or 5 mM dithiothreitol) [Sun 2009]; 0.82 mM for ATP (mutant enzyme V62M, at 30°C, in 100 mM Tris and 125 mM KCl, pH 7.4, in the presence of 14 mM beta-mercaptoethanol or 5 mM dithiothreitol) [Sun 2009]; 0.85 mM for ATP (mutant enzyme V62M, at 37°C, in 100 mM Tris and 125 mM KCl, pH 7.4, in the presence of 14 mM beta-mercaptoethanol or 5 mM dithiothreitol) [Sun 2009]; 1.1 mM for ATP (mutant enzyme G72R, at 30°C, in 100 mM Tris and 125 mM KCl, pH 7.4, in the presence of 14 mM beta-mercaptoethanol or 5 mM dithiothreitol) [Sun 2009]; 1.1 mM for ATP (mutant enzyme G72R, at 37°C, in 100 mM Tris and 125 mM KCl, pH 7.4, in the presence of 14 mM beta-mercaptoethanol or 5 mM dithiothreitol) [Sun 2009]; 0.63 mM for D-glucose (wild type enzyme, at 25°C, in the presence of 0.02 mM activator LY-2121260) [Antoine 2009]

References:
[Liu 1991] Liu, F.; Dong, Q.; Myers, A.M.; Fromm, H.J. Expression of human brain hexokinase in Escherichia coli: Purification and characterization of the expressed enzyme (1991), Biochem. Biophys. Res. Commun., 177, 305-311.
[Siebenlist 1980] Siebenlist, K.R.; Taketa, F. Inhibition of red cell and yeast hexokinase by triethyltin bromide [(C2H5)3SnBr] (1980), Biochem. Biophys. Res. Commun., 95, 758-764.
[Haritos 1981] Haritos, A.A.; Rosemeyer, M.A. The purification and properties of human hexokinase (1981), Biochem. Soc. Trans., 9, 245.
[Stocchi 1982] Stocchi, V.; Magnani, M.; Canestrari, F.; Dacha, M.; Fornaini, G. Multiple forms of human red blood cell hexokinase. Preparation, characterization, and age dependence (1982), J. Biol. Chem., 257, 2357-2364.
[Magnani 1988] Magnani, M.; Stocchi, V.; Serafini, G.; Chiarantini, L.; Fornaini, G. Purification, properties, and evidence for two subtypes of human placenta hexokinase type I (1988), Arch. Biochem. Biophys., 260, 388-399.
[Rijksen 1982] Rijksen, G.; Staal, G.E.J.; Beks, P.J.; Streefkerk, M.; Akkerman, J.W.N. Compartmentation of hexokinase in human blood cells. Characterization of soluble and particulate enzymes (1982), Biochim. Biophys. Acta, 719, 431-437.
[Aleshin 1998a] Aleshin, A.E.; Zeng, C.; Bourenkov, G.P.; Bartunik, H.D.; Fromm, H.J.; Honzatko, R.B. The mechanism of regulation of hexokinase: New insights from the crystal structure of recombinant human brain hexokinase complexed with glucose and glucose-6-phosphate (1998), Structure, 6, 39-50.
[Aleshin 1999] Aleshin, A.E.; Malfois, M.; Liu, X.; Kim, C.S.; Fromm, H.J.; Honzatko, R.B.; Koch, M.H.J.; Svergun, D.I. Nonaggregating mutant of recombinant human hexokinase I exhibits wild-type kinetics and rod-like conformations in solution (1999), Biochemistry, 38, 8359-8366.
[Palma 1996] Palma, F.; Agostini, D.; Mason, P.; Dacha, M.; Piccoli, G.; Biagiarelli, B.; Fiorani, M.; Stocchi, V. Purification and characterization of the carboxyl-domain of human hexokinase type III expressed as fusion protein (1996), Mol. Cell. Biochem., 155, 23-29.
[Bianchi 1998] Bianchi, M.; Serafini, G.; Bartolucci, E.; Giammarini, C.; Magnani, M. Enzymatic properties of overexpressed human hexokinase fragments (1998), Mol. Cell. Biochem., 189, 185-193.
[Sener 1996] Sener, A.; Malaisse, W.J. Kinetics and specificity of human B-cell glucokinase: relevance to hexose-induced insulin release (1996), Biochim. Biophys. Acta, 1312, 73-78.
[Xu 1995] Xu, L.Z.; Harrison, R.W.; Weber, I.T.; Pilkis, S.J. Human beta-cell glucokinase. Dual role of Ser-151 in catalysis and hexose affinity (1995), J. Biol. Chem., 270, 9939-9946.
[Marotta 2005] Marotta, D.E.; Anand, G.R.; Anderson, T.A.; Miller, S.P.; Okar, D.A.; Levitt, D.G.; Lange, A.J. Identification and characterization of the ATP-binding site in human pancreatic glucokinase (2005), Arch. Biochem. Biophys., 436, 23-31.
[Brocklehurst 2004] Brocklehurst, K.J.; Davies, R.A.; Agius, L. Differences in regulatory properties between human and rat glucokinase regulatory protein (2004), Biochem. J., 378, 693-697.
[Grimsby 2003] Grimsby, J.; Sarabu, R.; Corbett, W.L.; Haynes, N.E.; Bizzarro, F.T.; Coffey, J.W.; Guertin, K.R.; Hilliard, D.W.; Kester, R.F.; Mahaney, P.E.; Marcus, L.; Qi, L.; Spence, C.L.; Tengi, J.; Magnuson, M.A.; Chu, C.A.; Dvorozniak, M.T.; Matschinsky, F.M.; Grippo, J.F. Allosteric activators of glucokinase: potential role in diabetes therapy (2003), Science, 301, 370-373.
[Kamata 2004] Kamata, K.; Mitsuya, M.; Nishimura, T.; Eiki, J.; Nagata, Y. Structural basis for allosteric regulation of the monomeric allosteric enzyme human glucokinase (2004), Structure, 12, 429-438.
[Heredia 2006] Heredia, V.V.; Thomson, J.; Nettleton, D.; Sun, S. Glucose-induced conformational changes in glucokinase mediate allosteric regulation: transient kinetic analysis (2006), Biochemistry, 45, 7553-7562.
[Kim 2007a] Kim, Y.B.; Kalinowski, S.S.; Marcinkeviciene, J. A pre-steady state analysis of ligand binding to human glucokinase: evidence for a preexisting equilibrium (2007), Biochemistry, 46, 1423-1431.
[Gloyn 2005] Gloyn, A.L.; Odili, S.; Zelent, D.; Buettger, C.; Castleden, H.A.; Steele, A.M.; Stride, A.; Shiota, C.; Magnuson, M.A.; Lorini, R.; dAnnunzio, G.; Stanley, C.A.; Kwagh, J.; van Schaftingen, E.; Veiga-da-Cunha, M.; Barbetti, F.; Dunten, P.; Han, Y.; Grimsby, J.; Taub, R.; Ellard, S.; Hattersley, A.T. Insights into the structure and regulation of glucokinase from a novel mutation (V62M), which causes maturity-onset diabetes of the young (2005), J. Biol. Chem., 280, 14105-14113.
[Tsai 2007] Tsai, H.J. Function of interdomain alpha-helix in human brain hexokinase: covalent linkage and catalytic regulation between N- and C-terminal halves (2007), J. Biomed. Sci., 14, 195-202.
[Pedelini 2005] Pedelini, L.; Garcia-Gimeno, M.A.; Marina, A.; Gomez-Zumaquero, J.M.; Rodriguez-Bada, P.; Lopez-Enriquez, S.; Soriguer, F.C.; Cuesta-Munoz, A.L.; Sanz, P. Structure-function analysis of the alpha5 and the alpha13 helices of human glucokinase: description of two novel activating mutations (2005), Protein Sci., 14, 2080-2086.
[Estalella 2008] Estalella, I.; Garcia-Gimeno, M.A.; Marina, A.; Castano, L.; Sanz, P. Biochemical characterization of novel glucokinase mutations isolated from Spanish maturity-onset diabetes of the young (MODY2) patients (2008), J. Hum. Genet., 53, 460-466.
[Agius 2008] Agius, L. Glucokinase and molecular aspects of liver glycogen metabolism (2008), Biochem. J., 414, 1-18.
[Veiga-da-Cunha 2009] Veiga-da-Cunha, M.; Sokolova, T.; Opperdoes, F.; Van Schaftingen, E. Evolution of vertebrate glucokinase regulatory protein from a bacterial N-acetylmuramate 6-phosphate etherase (2009), Biochem. J., 423, 323-332.
[Sun 2009] Sun, S. Biochemical characterization of MODY2 glucokinase variants V62M and G72R reveals reduced enzymatic activities relative to wild-type (2009), Biochemistry, 48, 2514-2521.
[Antoine 2009] Antoine, M.; Boutin, J.A.; Ferry, G. Binding kinetics of glucose and allosteric activators to human glucokinase reveal multiple conformational states (2009), Biochemistry, 48, 5466-5482.
[Ahn 2009] Ahn, K.J.; Kim, J.; Yun, M.; Park, J.H.; Lee, J.D. Enzymatic properties of the N- and C-terminal halves of human hexokinase II (2009), BMB Rep., 42, 350-355.
[Grimsby 2008] Grimsby, J.; Berthel, S.J.; Sarabu, R. Glucokinase activators for the potential treatment of type 2 diabetes (2008), Curr. Top. Med. Chem., 8, 1524-1532.
[Beer 2009] Beer, N.L.; Tribble, N.D.; McCulloch, L.J.; Roos, C.; Johnson, P.R.; Orho-Melander, M.; Gloyn, A.L. The P446L variant in GCKR associated with fasting plasma glucose and triglyceride levels exerts its effect through increased glucokinase activity in liver (2009), Hum. Mol. Genet., 18, 4081-4088.
[Zelent 2011] Zelent, B.; Odili, S.; Buettger, C.; Zelent, D.K.; Chen, P.; Fenner, D.; Bass, J.; Stanley, C.; Laberge, M.; Vanderkooi, J.M.; Sarabu, R.; Grimsby, J.; Matschinsky, F.M. Mutational analysis of allosteric activation and inhibition of glucokinase (2011), Biochem. J., 440, 203-215.
[Bourbonais 2012] Bourbonais, F.J.; Chen, J.; Huang, C.; Zhang, Y.; Pfefferkorn, J.A.; Landro, J.A. Modulation of glucokinase by glucose, small-molecule activator and glucokinase regulatory protein: steady-state kinetic and cell-based analysis (2012), Biochem. J., 441, 881-887.
[Lin 2015] Lin, H.; Zeng, J., Xie, R.; Schulz, M.J.; Tedesco, R.; Qu, J.; Erhard, K.F.; Mack, J.F.; Raha, K.; Rendina, A.R.; Szewczuk, L.M.; Kratz, P.M.; Jurewicz, A.J.; Cecconie, T.; Martens, S.; McDevitt, P.J.; Martin, J.D.; Chen, S.B.; Jiang, Y.; Nickels, L.; Schwartz, B.J.; Smallwood, A.; Zhao, B.; Campobasso, N.; Qian, Y.; Briand, J.; Rominger, C.M.; Oleykowski, C.; Hardwicke, M.A.; Luengo, J.I. Discovery of a novel 2,6-disubstituted glucosamine series of potent and selective hexokinase 2 inhibitors (2015), ACS Med. Chem. Lett., 7, 217-22.
[Milanes 2019] Milanes, J.E.; Suryadi, J.; Abendroth, J.; Van Voorhis, W.C.; Barrett, K.F.; Dranow, D.M.; Phan, I.Q.; Patrick, S.L.; Rozema, S.D.; Khalifa, M.M.; Golden, J.E.; Morris, J.C. Enzymatic and structural characterization of the Naegleria fowleri glucokinase (2019), Antimicrob. Agents Chemother., 63, e02410-18 .
[Heneberg 2019] Heneberg, P. Redox regulation of hexokinases (2019), Antioxid. Redox Signal., 30, 415-442 .
[Casey 2016] Casey, A.K.; Miller, B.G. Kinetic Basis of carbohydrate-mediated inhibition of human glucokinase by the glucokinase regulatory protein (2016), Biochemistry, 55, 2899-2902 .
[Cornish-Bowden 2021] Cornish-Bowden, A. Zacharias Dische and the discovery of feedback inhibition A landmark paper published in the forerunner of Biochimie (2021), Biochimie, 182, 120-130 .
[Liu 2020] Liu, Y.; Li, M.; Zhang, Y.; Wu, C.; Yang, K.; Gao, S.; Zheng, M.; Li, X.; Li, H.; Chen, L. Structure based discovery of novel hexokinase 2 inhibitors (2020), Bioorg. Chem., 96, 103609 .
[Dische 1941] Dische, Z. Sur l'interdependance des divers enzymes du systeme glycolytique et sur la regulation automatique de leur activite dans les cellules (1941), Bull. Soc. Chim. Biol., 23, 1140-1148 .
[Bao 2018] Bao, F.; Yang, K.; Wu, C.; Gao, S.; Wang, P.; Chen, L.; Li, H. New natural inhibitors of hexokinase 2 (HK2) Steroids from Ganoderma sinense (2018), Fitoterapia, 125, 123-129 .
[Aljamal 2017] Aljamal, J.; Badawneh, M. In vitro inhibition of human erythrocyte hexokinase by various hyperglycemic drugs (2017), J. Biochem. Mol. Toxicol., 31, e21910 .
[Yin 2019] Yin, X.; Choudhury, M.; Kang, J.H.; Schaefbauer, K.J.; Jung, M.Y.; Andrianifahanana, M.; Hernandez, D.M.; Leof, E.B. Hexokinase 2 couples glycolysis with the profibrotic actions of TGF-beta (2019), Sci. Signal., 12, eaax4067 .